Ortholog: O78-antigen biosynthesis glycosyltransferase
KEGG ortholog K26073
Symbol: wejO
